Type: synthetic organic

Targets:
mGlu5 receptor [Grm5] (allosteric modulator, negative; pKi 7.0; rat; PMID 14697765)
mGlu5 receptor [GRM5] (allosteric modulator, negative; pIC50 7.7; human; PMID 14697765)

Ligand: compound 16a [PMID: 14697765]